sertindole
Oryctolagus cuniculus, Comparative Toxicogenomics Database, MeSH C066304

Effects on cell and tissue processes:
- sertindole promotes the reaction [GxTX-1E, Plesiophrictus guangxiensis results in increased negative regulation of voltage-gated potassium channel activity involved in atrial cardiac muscle cell action potential repolarization], in Heart, Coronary Vessels, Myocytes, Smooth Muscle (PMID 37786982)
- sertindole promotes the reaction [linopirdine results in increased negative regulation of voltage-gated potassium channel activity involved in atrial cardiac muscle cell action potential repolarization], in Heart, Coronary Vessels, Myocytes, Smooth Muscle (PMID 37786982)
- sertindole results in increased negative regulation of voltage-gated potassium channel activity involved in atrial cardiac muscle cell action potential repolarization, in Heart, Coronary Vessels, Myocytes, Smooth Muscle (PMID 37786982)
